Relations of Homo sapiens IQCH in Comparative Toxicogenomics Database, through Pathway Commons
Gene-to-gene relations here were derived automatically, often by joining two papers through a shared chemical. They need not mean that one gene acts on the other.

IQCH has its expression controlled by NOG [PMID 27188386].
IQCH is affected by 4,4'-sulfonyldiphenol [PMID 31601247]; Arsenic Trioxide [PMID 15761015]; CGP 52608 [PMID 28238834]; N-Nitrosopyrrolidine [PMID 32234424]; all-trans-retinoic acid [PMID 33167477]; benzo[a]pyrene [PMID 22316170, 30157460]; bisphenol A [PMID 20170705]; butanal [PMID 26079696]; cyclosporin A [PMID 20106945]; dorsomorphin [PMID 27188386]; entinostat [PMID 27188386]; leflunomide [PMID 28988120]; methylmercury chloride [PMID 28001369]; pentanal [PMID 26079696]; phenylmercury acetate [PMID 27188386]; propanal [PMID 26079696]; valproic acid [PMID 28001369].
IQCH is in a complex with RORA.